Neutrophil extracellular traps in cancer: not only catching microbes
Neutrophil extracellular traps in cancer: not only catching microbes. Livia Ronchetti, et al. J Exp Clin Cancer Res. 2021;40:231. PMC8281578, F1

Activating stimuli and molecules involved in the two types of NETosis: lytic NETosis (left) consists in a mechanism that effectively kills neutrophils, which by breaking down releases the filamentous lattice made of decondensed chromatin, histones, and lytic enzymes into the extracellular space. Known activators of lytic/suicidal NETosis are PMA (Phorbol 12-myristate 13-acetate) and antibodies through binding to the Fc receptor; extracellular signals lead to calcium-dependent activation of NADPH oxidase and release of reactive oxygen species (ROS). ROS cause the activation of the PAD4 enzyme and translocation from granules to the nucleus of Neutrophil Elastase (NE) and Myeloperoxidase (MPO); combined action of PAD4, NE, and MPO results in citrullination of histones, in particular H3, and subsequent chromatin decondensation. The nuclear membrane of neutrophils breaks, and the chromatin mixed with enzymes and histones is released first into the cytoplasm and then into the extracellular space, following the rupture of the cell membrane, forming Neutrophil Extracellular Traps (NETs). In vital NETosis (right), the neutrophil remains intact releasing the reticulum via a system of vesicles; the latter mechanism appears to be independent of NADPH oxidase activation. Microbial infections, especially from S. aureus, recognized by Toll-Like Receptor-2 (TLR2) or Complement Receptor and LPS-activated platelets that bind Toll-Like Receptor-4 are among the major proven activators of this second pathway

Text mining of the figure suggests these Homo sapiens genes: MPO, TLR2, TLR4
